(S)-allantoin degradation in Ralstonia nicotianae (strain ATCC BAA-1114 / GMI1000) (Ralstonia solanacearum)

Class: Nitrogen metabolism

Sub-pathway: (S)-ureidoglycolate from allantoate (aminidohydrolase route)
Step 1 of 1: Probable allantoicase, gene alc (RSc3274), UniProt Q8XUB7, EC 3.5.3.4
  allantoate + H2O = (S)-ureidoglycolate + urea [RHEA:11016]
  Evidence for the pathway: by sequence model
